MNXR171971: reaction in the MetaNetX namespace

Reaction: N(1)-methylpseudouridine(1191) in yeast 18S rRNA (MNXM1090769) + S-adenosyl-L-methionine (MNXM1363767) = N(1)-methyl-N(3)-[(3S)-3-amino-3-carboxypropyl]pseudouridine(1191) in yeast 18S rRNA (MNXM1091225) + S-methyl-5'-thioadenosine (MNXM1101977)
Not balanced or not checked.
Compounds:
- N(1)-methylpseudouridine(1191) in yeast 18S rRNA (MNXM1090769; rheaG:13852)
- S-adenosyl-L-methionine (MNXM1363767; chebi:59789), C15H23N6O5S, charge 1, SMILES C[S+](CC[C@H]([NH3+])C(=O)[O-])C[C@H]1O[C@@H](N2C=NC3=C2N=CN=C3N)[C@H](O)[C@@H]1O
- N(1)-methyl-N(3)-[(3S)-3-amino-3-carboxypropyl]pseudouridine(1191) in yeast 18S rRNA (MNXM1091225; rheaG:16309)
- S-methyl-5'-thioadenosine (MNXM1101977; chebi:17509), C11H15N5O3S, charge 0, SMILES CSC[C@H]1O[C@@H](N2C=NC3=C2N=CN=C3N)[C@H](O)[C@@H]1O

The same reaction in each source database:
- Rhea 63300: N(1)-methylpseudouridine(1191) in yeast 18S rRNA + S-adenosyl-L-methionine = N(1)-methyl-N(3)-[(3S)-3-amino-3-carboxypropyl]pseudouridine(1191) in yeast 18S rRNA + S-methyl-5'-thioadenosine + H(+)
